Automatic matches of the figure's words to Homo sapiens gene names (unchecked): RHOA, SMAD2, SMAD4, SMAD3, SMAD7

Caption: Schematic diagram of the TGF-β1/Smads signaling pathway
Paper: Exosomes Regulate Liver Diseases Through the TGF-β1/Smads Signaling Pathway and the Intervention of Traditional Chinese Medicine: A Narrative Review. Guidong Huang, et al. J Inflamm Res. 2026;19(NA). PMC13007939, F3
Pathway figure: Exosomes Regulate Liver Diseases Through the TGFB1/Smads Signaling Pathway and the Intervention of Traditional Chinese Medicine: A Narrative Review
